A drug

Properties:
* Formula: C23H29N3O2S2. 2HCl. 2H2O
* Exact mass: 551.1446
* Mol weight: 552.58

Efficacy:
* Antipsychotic, Dopamine receptor antagonist

Targets:
* DRD2
* DRD3

Pathways of the targets:
* Neuroactive ligand-receptor interaction (hsa04080)
* Dopaminergic synapse (hsa04728)

Interactions:
* Drug interaction

Class:
* Neuropsychiatric agent
* DG01478  Dopamine antagonist

Name of this drug: Thiothixene hydrochloride (USP)
KEGG drug D02612
Also called: Thiothixene dihydrochloride dihydrate; Tiotixene dihydrochloride

Classification:
* Anatomical Therapeutic Chemical (ATC) classification > N NERVOUS SYSTEM > N05 PSYCHOLEPTICS > N05A ANTIPSYCHOTICS > N05AF Thioxanthene derivatives > N05AF04 Tiotixene
* Drug groups > Neuropsychiatric agent > DG01478  Dopamine antagonist > DG00895  Tiotixene
* Target-based classification of drugs > G Protein-coupled receptors > Rhodopsin family > Dopamine > DRD2
* Target-based classification of drugs > G Protein-coupled receptors > Rhodopsin family > Dopamine > DRD3

Comment:
* Thioxanthene derivative
* ATC code: N05AF04
* Chemical structure group: DG00895
* Product (DG00895): D00374<US>

Cross-references:
* CAS: 22189-31-7
* PubChem: 17396782
* LigandBox: D02612
